A compound

[Properties]
  Formula: C20H32
  Exact mass: 272.2504
  Mol weight: 272.47

[Reactions]
  Geranylgeranyl diphosphate <=> this compound + Diphosphate (R10896, EC 4.2.3.148)

[Classification]
  Lipids > PR  Prenol lipids > PR01 Isoprenoids > PR0104 C20 isoprenoids (diterpenes) > PR010419 Cembrane diterpenoids

Name of this compound: Cembrene C
KEGG compound C20922
Also called: (1E,5E,9E)-1,5,9-Trimethyl-12-(propan-2-ylidene)cyclotetradeca-1,5,9-triene

[Cross-references]
  PubChem: 254741385
